SynGO synapse annotation of Chrna7
GO-CAM causal activity model. Organism: Rattus norvegicus.
Rationale: MLA and PHA-543613 (alpha7 specific agents) modulate the release of glycine from hippocampal synaptosomes.. Experimental description: "Rats were killed by decapitation and the hippocampus rapidly removed..."

Annotated activities:
1. activity of Chrna7 [cell fractionation, pharmacological assay, radioisotope assay: PMID 21762741]
   part of: presynaptic modulation of chemical synaptic transmission (occurs in glycinergic synapse (part of hippocampal formation)) [PMID 21762741]

Gene products: Chrna7